Anhydromevalonyl-CoA
KEGG compound C23205

[Properties]
- Formula: C27H44N7O18P3S
- Exact mass: 879.1676
- Mol weight: 879.66

[Pathways]
- Biosynthesis of various siderophores (map00975)
- Metabolic pathways (map01100)
- Biosynthesis of secondary metabolites (map01110)

[Modules]
- Fusarinine C biosynthesis, ornithine => fusarinine C (M01071)

[Cross-references]
- PubChem: 530846652
